Glycinexylidide <=> 2,6-Dimethylaniline
KEGG reaction R08299

## Equation
Glycinexylidide <=> 2,6-Dimethylaniline

## Compounds
2,6-Dimethylaniline (C11004, C8H11N)
Glycinexylidide (C16569, C10H14N2O)

## Substrate-product pairs
2,6-Dimethylaniline / Glycinexylidide (RC00416)

## Pathways
Drug metabolism - cytochrome P450 (map00982)

## Comment
unclear reaction
incomplete reaction
